Usher syndrome type-1G protein
KEGG ortholog K21878
Symbol: USH1G

## Pathways
* Cadherin signaling (map04519)

## Diseases
* Usher syndrome (H00779)

## Functional classification
* KEGG Orthology (KO) > Brite Hierarchies > Protein families: signaling and cellular processes > Cilium and associated proteins
* Cilium and associated proteins > Primary cilia and associated proteins > USH complex and associated proteins

## Genes in model organisms
* Homo sapiens (human): USH1G
* Mus musculus (house mouse): Ush1g
* Drosophila melanogaster (fruit fly): Sans
* Rattus norvegicus (rat): Ush1g
* Danio rerio (zebrafish): ush1ga, ush1gb

## Cross-references
* GO: 0030507

## References
* Grati M and Kachar B. Myosin VIIa and sans localization at stereocilia upper tip-link density implicates these Usher syndrome proteins in mechanotransduction. Proc Natl Acad Sci U S A 108:11476-81 (2011) doi:10.1073/pnas.1104161108
